Organism: Homo sapiens
Source: CollecTRI2
Regulator class: candidate transcription cofactor
Content: signed links from curated resources and from text mining of abstracts (ExTRI2); counts in brackets are statements of an increase or a decrease

Activated targets (5):
- CDKN1A (cyclin dependent kinase inhibitor 1A): ExTRI2; PMID 37935676
- DDIT3 (DNA damage inducible transcript 3): ExTRI2; PMID 23894581
- HSPA5 (heat shock protein family A (Hsp70) member 5): ExTRI2; PMID 23894581
- LGALS1 (galectin 1): ExTRI2; PMID 22224423
- MYC (MYC proto-oncogene, bHLH transcription factor): ExTRI2; PMID 26322172

Regulator: SGF29 (SAGA complex associated factor 29)
